Vasotocin
organism not stated, Comparative Toxicogenomics Database, MeSH D014668

Vasotocin analog results in decreased activity of protein:
- OXT (PMID 16005055)

Vasotocin analog results in decreased susceptibility to protein:
- OXT (PMID 16005055)

Interactions in context:
- [Vasotocin analog binds to and results in decreased activity of AVPR1A protein] inhibits the reaction [[AVP protein binds to and results in decreased activity of AVPR1A protein] which results in decreased activity of 15-Hydroxy-11 alpha,9 alpha-(epoxymethano)prosta-5,13-dienoic Acid] (PMID 1399968)
- Vasotocin analog binds to and results in decreased activity of AVPR1A protein (PMID 1399968)
- [Vasotocin analog binds to and results in decreased activity of AVPR1A protein] inhibits the reaction [OXT protein affects the activity of 15-Hydroxy-11 alpha,9 alpha-(epoxymethano)prosta-5,13-dienoic Acid] (PMID 1399968)

Effects on cell and tissue processes:
- [Vasotocin analog binds to and results in decreased activity of AVPR1A protein] inhibits the reaction [[AVP protein binds to and results in decreased activity of AVPR1A protein] inhibits the reaction [15-Hydroxy-11 alpha,9 alpha-(epoxymethano)prosta-5,13-dienoic Acid results in increased vasoconstriction]], in Lung, Blood Vessels (PMID 1399968)
- [Vasotocin analog binds to and results in decreased activity of AVPR1A protein] inhibits the reaction [OXT protein inhibits the reaction [15-Hydroxy-11 alpha,9 alpha-(epoxymethano)prosta-5,13-dienoic Acid results in increased vasoconstriction]], in Lung, Blood Vessels (PMID 1399968)
